Text mining of the figure suggests these Homo sapiens genes: SP1, SOD1, AOX1

Caption: Co-expression network of 106 genes associated to the FA metabolism in P. tricornutum. The co-expression network can visually be divided into two subclusters. Subcluster 1 (blue, left square) contains mainly genes of the mitochondrial TCA cycle and β-oxidation. Subcluster 2 (red, right square) includes genes of the plastidial-located de novo FA synthesis and the endoplasmatic n-3 LC-PUFA biosynthesis. Color code: TAG biosynthesis (light purple); TCA cycle (red); ACCase (acetyl-CoA carboxylase); de novo FA and HTA (16:3n-4) synthesis (light blue); Predicted elongases and desaturases (dark blue); Predicted EPA pathway (turquoise); Acetyl-CoA precursors and transporter (light red); Acyl-CoA synthetases, ATpase4 (gray); Mitochondrial or peroxisomal located β-oxidation and FA elongation (yellow); Kennedy pathway, phospholipid-, glycerolipids, sphingolipid and sterol biosynthesis (green); Ca2+-dependent lipid-binding protein, amid hydrolase, DHHC palmitoyltransferase, serine incorporator, ATP-binding protein (ABC) transporter (purple). Shapes in the cluster indicate the localization of enzymes encoded by the gene: Triangle, mitochondria; Square, chloroplast; Diamond, peroxisome; Circle, no prediction. Transcription data of five microarray datasets from P. tricornutum submitted to GEO, NCBI (GSE12015, GSE17237, GSE31131, GSE42039 and GSE42514; [,,,,]) were used to construct based on log2 expression ratios from the experiments, an unweighted co-expression network by using Cytoscape (version 2.8.3) and the force directed drawing algorithm []. The network represents 106 genes related to lipid metabolism with similar transcriptional profiles and includes 311 calculated gene-pairs with Pearson correlation values r > 0.85.
Paper: Pathways of Lipid Metabolism in Marine Algae, Co-Expression Network, Bottlenecks and Candidate Genes for Enhanced Production of EPA and DHA in Species of Chromista. Alice Mühlroth, et al. Mar Drugs. 2013 Nov;11(11):4662-4697. PMC3853752, F3
Pathway figure: Co-expression network of 106 genes associated to the FA metabolism in P
